MNXR153014: aerobactin reductase

Reaction: 2 aerobactin (MNXM1101938) + FMN (MNXM1364147) + 2 Fe(2+) (MNXM1370983) = 2 Aerobactin (MNXM1101940) + FMNH2 (MNXM1107623)
Not balanced or not checked.
Compounds:
- aerobactin (MNXM1101938; chebi:58396), C22H33N4O13, charge -3, SMILES CC(=O)N(O)CCCC[C@H](NC(=O)CC(O)(CC(=O)N[C@@H](CCCCN(O)C(C)=O)C(=O)[O-])C(=O)[O-])C(=O)[O-]
- FMN (MNXM1364147; chebi:17621), C17H21N4O9P, charge 0, SMILES CC1=C(C)C=C2C(=C1)N=C1C(=O)NC(=O)N=C1N2C[C@H](O)[C@H](O)[C@H](O)COP(=O)(O)O
- Fe(2+) (MNXM1370983; chebi:29033), Fe, charge 2, SMILES [Fe+2]
- Aerobactin (MNXM1101940; seedM:cpd03294), C22H33FeN4O13, charge -3, SMILES CC(=O)N(O)CCCC[C@H](NC(=O)CC(O)(CC(=O)N[C@@H](CCCCN(O)C(C)=O)C(=O)[O-])C(=O)[O-])C(=O)[O-].[Fe]
- FMNH2 (MNXM1107623; chebi:57618), C17H21N4O9P, charge -2, SMILES CC1=C(C)C=C2C(=C1)NC1=C(NC(=O)NC1=O)N2C[C@H](O)[C@H](O)[C@H](O)COP(=O)([O-])[O-]

The same reaction in each source database:
- ModelSEED rxn08146 (aerobactin reductase; ARBTNR2): FMNH2 + 2 Aerobactin = FMN + 2 H+ + 2 Fe+2 + 2 aerobactin minus Fe3
